# BL-1249
Type: synthetic organic

Targets:
1. K2P10.1 [KCNK10] (activator; pEC50 5.1; human; PMID 30089357)
2. K2P2.1 [KCNK2] (activator; pEC50 5.3; human; PMID 30089357)